MNXR191157: Exchange of Phosphatidate

Reaction: Phosphatidic acid (homo sapiens) (MNXM1107824) [side 1] = Phosphatidic acid (homo sapiens) (MNXM1107824) [side 2]
Mass and charge balanced. Transport between compartments.
Compounds:
- Phosphatidic acid (homo sapiens) (MNXM1107824; biggM:pa_hs), C5H5O8P*2, charge -2, SMILES [*]C(=O)OCC(COP(=O)([O-])[O-])OC([*])=O

The same reaction in each source database:
- BiGG EX_pa_hs_e (Exchange of Phosphatidate): Phosphatidic acid (homo sapiens) [model boundary] = Phosphatidic acid (homo sapiens) [extracellular]
- BiGG PA_HSter (Phosphatidate scramblase): Phosphatidic acid (homo sapiens) [endoplasmic reticulum] = Phosphatidic acid (homo sapiens) [cytosol]
- BiGG PA_HStg (Phosphatidate scramblase): Phosphatidic acid (homo sapiens) [Golgi] = Phosphatidic acid (homo sapiens) [cytosol]
- BiGG PA_HStm (Transport of Phosphatidate, Mitochondrial): Phosphatidic acid (homo sapiens) [mitochondrion] = Phosphatidic acid (homo sapiens) [cytosol]
- BiGG PA_HStn (Phosphatidate transport, nuclear): Phosphatidic acid (homo sapiens) [nucleus] = Phosphatidic acid (homo sapiens) [cytosol]
